Possible Drosophila melanogaster genes, matched automatically to the figure's text: wg, dpp, hid, Diap1, Dronc, Drice, Dcp-1, hh

Caption: Distinct types of apoptosis-induced proliferation in Drosophila. (A) The effector caspase-independent pathway. Induction of apoptosis in the presence of P35 produces undead cells because of effector caspase inhibition. The initiator caspase Dronc remains active in undead cells and stimulates the Jun N-terminal kinase (JNK) pathway. JNK together with Drosophila p53 (dp53) induces expression of the IAP antagonist Hid, establishing a positive feedback loop of apoptosis amplification. JNK and dp53 also stimulate the expression of the mitogens Wg and Dpp that promote neighboring cells to undergo compensatory proliferation. This mechanism leads to hyperplastic overgrowth shown in . Question marks denote points of uncertainty. (B) The effector caspase-dependent pathway. Expression of the IAP antagonist Hid in the postmitotic, differentiating field of the eye retina induces apoptosis. However, dying photoreceptor neurons are able to induce expression of the mitogen Hedgehog (Hh), which stimulates neighboring cells that are postmitotic, but have not initiated a differentiation program (uncommitted) to reenter the cell cycle and undergo compensatory proliferation. This pathway is mediated by the effector caspases DrICE and Dcp-1. Expression of P35 does block this type of apoptosis-induced proliferation. Question marks denote open questions.
Paper: The Role of Apoptosis-Induced Proliferation for Regeneration and Cancer. Hyung Don Ryoo, et al. Cold Spring Harb Perspect Biol. 2012 Aug;4(8):a008797. PMC3405855, Figure 3
Pathway figure: Distinct types of apoptosis-induced proliferation in Drosophila
